Organism: Halobacteriales
Source: RegPrecise 3
Regulator type: Transcription factor
Genomes: Halobacterium sp. NRC-1 (2 genes); Haloarcula marismortui ATCC 43049 (2 genes); Haloferax volcanii DS2 (2 genes); Natronomonas pharaonis DSM 2160 (2 genes); Haloquadratum walsbyi DSM 16790 (2 genes); Halorubrum lacusprofundi ATCC 49239 (2 genes); Halobacterium salinarum R1 (2 genes); Halomicrobium mukohataei DSM 12286 (2 genes); Haloterrigena turkmenica DSM 5511 (2 genes); Natrialba magadii ATCC 43099 (2 genes)
Most common sites: GCATTCCACTTTCGGTATCC, CCGTTCCAAAAGTGGAATGC, GCATTCCACCTTCGGTATGC, GCATTCCACTTACGATACGC, CCATACCACATTCGTTACGG, GCATTCCATGTTCGTTATTC

Regulated gene orthologs, most conserved first:
- rbkR (DNA-binding HTH domain in riboflavin kinase / CTP-dependent archaeal riboflavin kinase): 10 of 10 genomes (VNG2126C, rrnAC3074, HVO_0326, NP0072A, HQ3236A, Hlac_0355, OE3964R, Hmuk_1112, Htur_2982, Nmag_0941)
- ribB (3,4-dihydroxy-2-butanone 4-phosphate synthase): 10 of 10 genomes (VNG2125Gm, rrnAC3073, HVO_0327, NP0074A, HQ3235A, Hlac_0354, OE3963R, Hmuk_1111, Htur_2983, Nmag_0942)

Regulog: RbkR - Halobacteriales
Biological process: Riboflavin biosynthesis
Effector: Flavin mononucleotide
Regulator family: [Other]
